DEFB113 (Homo sapiens): relations recorded in Comparative Toxicogenomics Database

DEFB113 is affected by (+)-catechin [PMID 24763279]; Resveratrol [PMID 23557933]; aflatoxin B1 [PMID 27153756]; benzo[a]pyrene [PMID 27901495]; bisphenol A [PMID 31601247]; cadmium atom [PMID 35301059].